Kinetic measurements of one enzymatic reaction
Archaeoglobus fulgidus: acetate---CoA ligase (ADP-forming) (EC 6.2.1.13), AF_1938 (O28341). Source: Novel type of ADP-forming acetyl coenzyme A synthetase in hyperthermophilic archaea: heterologous expression and characterization of isoenzymes from the sulfate reducer Archaeoglobus fulgidus and the methanogen Methanococcus jannaschii (PMID 11790732).
  - forward direction; rate law Michaelis-Menten; recombinant; 55 °C; Km(Indole-3-acetate) 0.00124 M, kcat 3.45 s^-1, concentration(ATP) 0.002 M, kcat/Km(Indole-3-acetate) 2700 M^-1 s^-1, concentration(Coenzyme A) 0.0005 M
Pyrococcus furiosus: acetate---CoA ligase (ADP-forming) (EC 6.2.1.13).
  - forward direction; pH 8.4, 80 °C; concentration(Coenzyme A) 0.0005 M, Km(Indole-3-acetate) 0.002 M, concentration(ATP) 0.002 M, concentration(Indole-3-acetate) 0.0001 to 0.01 M, kcat/Km(Indole-3-acetate) 3e+04 M^-1 s^-1, kcat 66 s^-1
Pyrococcus furiosus: acetate---CoA ligase (ADP-forming) (EC 6.2.1.13), acdBII (Q8TZY8), acdAII (Q8U3D6), acdBII (Q8TZY8). Source: Purification and characterization of two reversible and ADP-dependent acetyl coenzyme A synthetases from the hyperthermophilic archaeon Pyrococcus furiosus (PMID 8830684).
  - forward direction; pH 8.4, 80 °C; concentration(Indole-3-acetate) 0.01 M, concentration(ATP) 0.0002 to 0.003 M, kcat/Km(ATP) 2.1e+05 M^-1 s^-1, Km(ATP) 0.000326 M, concentration(Coenzyme A) 0.0005 M, kcat 68 s^-1
  - forward direction; pH 8.4, 80 °C; concentration(Indole-3-acetate) 0.01 M, Km(Coenzyme A) 7.4e-05 M, kcat 70 s^-1, kcat/Km(Coenzyme A) 9.5e+05 M^-1 s^-1, concentration(ATP) 0.002 M, concentration(Coenzyme A) 5e-06 to 0.0005 M

Reaction: ATP + Coenzyme A + Indole-3-acetate <-> ADP + Phosphate + Indoleacetyl-CoA (SABIO-RK)